One subsystem of iSynCJ816, a genome-scale metabolic model of Synechocystis sp. PCC 6803: 2 reactions and 2 genes.
The model file names no subsystems; reactions are grouped by the subsystem or pathway that their identifiers have in BiGG, VMH, KEGG or MetaCyc, so a group may be only a fragment of its pathway.

- GTP C10H12N5O14P3 + 3 H2O => 2 5 Diamino 6 hydroxy 4 5 phosphoribosylamino pyrimidine C9H14N5O8P + Formate + 2 H+ + Diphosphate in the cytosol. GTP cyclohydrolase II, encoded by ribA. MetaNetX MNXR100454.
- FMN C17H19N4O9P + H2O => Phosphate + Riboflavin C17H20N4O6 in the cytosol. Acid phosphatase (FMN) (EC 3.1.3.102, 3.1.3.2), encoded by surE. Rhea 35590, 35589; KEGG R00548; MetaNetX MNXR95393.

Genes: ribA, surE

Subsystem: Riboflavin metabolism